Pathway figure: ROS regulation of the p53 signaling pathway
Paper: Reactive Oxygen Species Signaling and Oxidative Stress: Transcriptional Regulation and Evolution. Yuhang Hong, et al. Antioxidants (Basel). 2024 Mar;13(3). PMC10967436, F6

Caption: ROS regulation of the p53 signaling pathway. ROS serve as both triggers and regulators of p53 activation in response to cellular stressors. At physiological concentrations, ROS stabilize and activate p53, promoting DNA repair and antioxidant responses, preventing spreading of damaged cells and keeping ROS at non-toxic levels. These effects of ROS on p53 as well as its regulatory factor MDM2 are mediated by oxidation of cysteine residues in both proteins (C). However, high p53 levels lead to pro-oxidant responses, increasing ROS and suppressing antioxidant genes
